butanol and isobutanol biosynthesis (engineered) (MetaCyc pathway)

8 reactions in ModelSEED biochemistry, ordered through shared intermediates.

1. H2O + O2 + Glycine => NH3 + H2O2 + Glyoxalate
  glycine:oxygen oxidoreductase (deaminating), rxn00269; EC 1.4.3.19, 1.4.3.2, 1.4.3.3; dG'0 -21.6 +/- 0.7 kcal/mol (Group contribution)
2. CoA + H+ + 3-Ethylmalate <=> H2O + Glyoxalate + Butyryl-CoA
  butanoyl-CoA:glyoxylate C-butanoyltransferase (thioester-hydrolysing, 1-carboxypropyl-forming), rxn00876; EC 2.3.3.7; dG'0 9.5 +/- 0.6 kcal/mol (eQuilibrator)
3. H+ + 3-Methyl-2-oxobutanoate => CO2 + isobutanal
  RXN-7643.c, rxn24344; EC 4.1.1.1, 4.1.1.72; dG'0 -4.1 +/- 1.0 kcal/mol (Group contribution)
4. NAD + Isobutyl alcohol <=> NADH + H+ + isobutanal
  RXN-7657.c, rxn24352; EC 1.1.1.1; dG'0 6.9 +/- 0.3 kcal/mol (eQuilibrator)
5. 3-Methyl-2-oxobutanoate <=> 2-Oxovalerate
  unnamed reaction, rxn40577; dG'0 1.8 +/- 1.0 kcal/mol (Group contribution)
6. H+ + 2-Oxovalerate => CO2 + Butanal
  unnamed reaction, rxn44504; dG'0 -4.1 +/- 0.9 kcal/mol (Group contribution)
7. NADH + H+ + Butanal <=> NAD + n-Butanol
  R03544, rxn02527; EC 1.1.1.-; dG'0 -3.7 +/- 0.0 kcal/mol (openTECR)
8. NAD + 3-Ethylmalate <=> NADH + CO2 + 2-Oxovalerate
  unnamed reaction, rxn46241

Classes: Fermentation to Alcohols; ; Generation of Precursor Metabolite and Energy